MNXR168473: reaction in the MetaNetX namespace

Reaction: diphosphate + 12-methyloctadecanoyl-CoA + AMP = 12-methyloctadecanoate + ATP + CoA
Mass and charge balanced.

The same reaction in each source database:
- Rhea 44200: 12-methyloctadecanoate + ATP + CoA = 12-methyloctadecanoyl-CoA + AMP + diphosphate
